Pathway: dimethylallyl diphosphate biosynthesis
Organism: Ruthia magnifica subsp. Calyptogena magnifica

Class: Isoprenoid biosynthesis

Sub-pathway: dimethylallyl diphosphate from (2E)-4-hydroxy-3-methylbutenyl diphosphate
Step 1 of 1: 4-hydroxy-3-methylbut-2-enyl diphosphate reductase, gene ispH (Rmag_1023), UniProt A1AXS1, EC 1.17.7.4
  isopentenyl diphosphate + 2 oxidized [2Fe-2S]-[ferredoxin] + H2O = (2E)-4-hydroxy-3-methylbut-2-enyl diphosphate + 2 reduced [2Fe-2S]-[ferredoxin] + 2 H(+) [RHEA:24488]
  dimethylallyl diphosphate + 2 oxidized [2Fe-2S]-[ferredoxin] + H2O = (2E)-4-hydroxy-3-methylbut-2-enyl diphosphate + 2 reduced [2Fe-2S]-[ferredoxin] + 2 H(+) [RHEA:24825]
  Cofactors: [4Fe-4S] cluster
  Evidence for the pathway: by sequence model
